Arabidopsis thaliana: enzymatic reactions outside pathways, EC 1.4

Source: AraCyc

Reactions:
- NAD(P)+ + H2O + L-glutamate <=> NAD(P)H + 2-oxoglutarate + ammonium + H+ (EC 1.4.1.3; GLUTAMATE-DEHYDROGENASE-NADP+-RXN)
   enzyme: glutamate dehydrogenase [NAD(P)(+)], encoded by AT3G03910
   enzyme: Glutamate dehydrogenase 2, encoded by AT5G07440.1
- dioxygen + H2O + D-aspartate => ammonium + hydrogen peroxide + oxaloacetate (EC 1.4.3.15, 1.4.3.1; D-ASPARTATE-OXIDASE-RXN)
   enzyme: D-glutamate(D-aspartate) oxidase, encoded by AT5G67290
- a primary amine + H2O + dioxygen + H+ => an aldehyde + ammonium + hydrogen peroxide (EC 1.4.3.21; RXN-9597)
   enzyme: primary-amine oxidase, encoded by AT4G12290, AT1G31710, AT1G62810, AT2G42490, AT3G43670, AT1G31690, AT1G31670, AT4G12280
   enzyme: Primary amine oxidase 1, encoded by ATAO1 (AT4G14940); evidence: PMID 9681017. Note: This protein was shown to catalyse the oxidation of a number of diamine and polyamine substrates in the presence of dioxygen, leading to the release of H2O2. The enzyme was expressed in an insect cells heterologous system. Cell extracts were used as assay source. The enzyme was not purified and no enzymatic information is currently available.
- 2-amino-3,7-dideoxy-D-threo-hept-6-ulosonate + H2O + NAD+ => 3-dehydroquinate + ammonium + NADH + H+ (EC 1.4.1.24; RXN-10032)
   enzyme: 3-dehydroquinate synthase II, encoded by AT3G28760
- glycine + an oxidized electron acceptor => hydrogen cyanide + CO2 + a reduced electron acceptor (EC 1.4.99.5; 1.4.99.5-RXN)
   enzyme: glycine dehydrogenase (cyanide-forming), encoded by AT5G48440
- dioxygen + H2O + an aliphatic amine <=> ammonia + hydrogen peroxide + an aldehyde (EC 1.4.3.4; AMINE-OXIDASE-FLAVIN-CONTAINING-RXN)
   enzyme: amine oxidase, encoded by CKX4 (AT4G29740); evidence: PMID 11154345. Note: The substrate specificity of this enzyme has only been demonstrated using zeatin. It is however likely that it can catalyse the oxidation reaction using a wider range of substrates.
- histamine + H2O + dioxygen => imidazole acetaldehyde + ammonium + hydrogen peroxide (EC 1.4.3.22; RXN-9600)
   enzyme: diamine oxidase, encoded by AT4G12270, AT4G12290, AT4G12280
- a D-amino acid + H2O + dioxygen => a 2-oxo carboxylate + ammonium + hydrogen peroxide (EC 1.4.3.3; D-AMINO-ACID-OXIDASE-RXN)
   enzyme: D-amino-acid oxidase, encoded by AT5G67290
- L-glutamate + H2O + NADP+ <=> ammonium + 2-oxoglutarate + NADPH + H+ (EC 1.4.1.4; GLUTDEHYD-RXN)
   enzyme: glutamate dehydrogenase (NADP(+)), encoded by AT1G51720
